yagGH
Escherichia coli K-12 MG1655, RegulonDB 14.5

Location: 285395-288399, forward strand
Promoter sequences: the transcription start is the capital letter

Genes in order:
1. yagG (b0270): CP4-6 prophage; putative D-xylonate transporter YagG
2. yagH (b0271): CP4-6 prophage; putative xylosidase/arabinosidase

Transcription units:
- yagG, yagH. Weak evidence.
